CDK20 (Homo sapiens): relations recorded in PhosphoSitePlus

CDK20 controls phosphorylation of CDK2 [PMID 1396589, 8443411, 9038181, 10085115, 10931829, 11959850 and 55 more]; CILK1 [PMID 16954377, 18180459, 19369195, 20071362, 21253578, 22617229 and 7 more].